Candidate Homo sapiens genes, from OCR of the figure and alias matching: SIRT3, KEAP1, SIRT1, MTOR, FOXO3, PINK1, BNIP3, CGAS

Caption: Hypothesized mechanistic network of Urolithin A. UA exerts biological activities including promotion of mitophagy, antioxidant stress, anti-inflammation, anti-senescence, and anti-apoptosis through mechanisms involving activation of PINK1/Parkin, BNIP3, AMPK, SIRT1, and SIRT3, as well as inhibition of PI3K/Akt and Keap1. Activation of PINK1/Parkin, BNIP3, and AMPK promotes mitophagy, while SIRT3/FOXO3 activation can indirectly regulate mitophagy through PINK1/Parkin pathway activation. Activated AMPK can inhibit MAPK and NF-κB pathway activity, thereby reducing inflammatory responses. SIRT1 activation and Keap1 inhibition suppress cellular oxidative stress through PGC-1α deacetylation and Nrf2/ARE pathway activation, respectively. Additionally, SIRT1 can directly inhibit the PI3K/Akt pathway, thereby suppressing NF-κB pathway activation. Mitophagy, oxidative stress, inflammation, cellular senescence, and apoptosis are closely interconnected. Mitophagy promotes clearance of dysfunctional mitochondria, reducing mtDNA release and ROS production, thereby diminishing cGAS/STING pathway and NF-κB pathway activation as well as oxidative stress. Furthermore, clearance of dysfunctional mitochondria and alleviation of oxidative stress can ameliorate cellular senescence. UA’s ameliorative effects on oxidative stress reduce the occurrence of apoptosis. UA can also promote autophagy by inhibiting PI3K/Akt/mTOR pathway activity, thereby reducing apoptosis. →: indicates activation; ┤: indicates suppression
Paper: Urolithin A in Central Nervous System Disorders: Therapeutic Applications and Challenges. Qiang Zhang, et al. Biomedicines. 2025 Jul;13(7). PMC12292995, F2
Pathway figure: Hypothesized mechanistic network of Urolithin A
